FLIP-FIGNL1 DNA interstrand crosslink repair complex
Type: complex
Organism: Homo sapiens
Identifier: SIGNOR-C703
Members: FIGNL1, FIRRM

Targets:
FLIP-FIGNL1 DNA interstrand crosslink repair complex (complex) down-regulates the activity of RAD51 by binding. PMID 38286805